Protein: Hnf4a (hepatocyte nuclear factor 4, alpha)
Species: Rattus norvegicus
Database: PhosphoSitePlus regulatory sites
Protein type: DNA-binding; Nuclear receptor; Transcription factor
UniProt: P22449

Modified sites with a known effect (3):
- S87 phosphorylation: CKGFFRRsVRKNHMY | domain zf-C4 | function: protein degradation; intracellular localization | process: transcription, altered | other binding: DNA (disrupted) | note: S87D mutation impairs nuclear localization. | PMID 17389749
- S142 phosphorylation: DRISTRRsSYEDSSL | function: molecular association, regulation | process: transcription, altered | other binding: DNA (disrupted) | PMID 9234678
- S143 phosphorylation: RISTRRSsYEDSSLP | function: molecular association, regulation | process: transcription, altered | other binding: DNA (disrupted) | PMID 9234678
